IscR regulon
Methylobacillus flagellatus KT, RegPrecise 3

Biological process: Iron-sulfur cluster biogenesis
Effector: Iron-sulfur cluster redox state
Regulator family: Rrf2
Regulator locus tag: Mfla_0810
Regulog: IscR - Various betaproteobacteria
Regulator type: Transcription factor
Regulation mode: activator (repressor)
Size: 9 genes in 2 operons
Method: comparative genomics reconstruction; positions are relative to the first gene's start codon

Regulated operons:
- cysE. Site: ATTTCAGAGTAAAATAGTCGGATGT at -21 (score 4.6). Genes: cysE (Mfla_0811): Serine acetyltransferase (EC 2.3.1.30).
- iscR-iscS1-iscS2-iscU-iscA-hscB-hscA-fdx. Site: ATAGTTGACTAAAGTATTCAGGTAT at -111 (score 6.3). Genes: iscR (Mfla_0810): Iron-sulfur cluster regulator IscR; iscS1 (Mfla_0809): Cysteine desulfurase (EC 2.8.1.7), IscS subfamily; iscS2 (Mfla_0808): Cysteine desulfurase (EC 2.8.1.7), IscS subfamily; iscU (Mfla_0807): Iron-sulfur cluster assembly scaffold protein IscU; iscA (Mfla_0806): Iron binding protein IscA for iron-sulfur cluster assembly; hscB (Mfla_0805): Chaperone protein HscB; hscA (Mfla_0804): Chaperone protein HscA; fdx (Mfla_0803): ferredoxin, 2Fe-2S type, ISC system.
